EC 3.2.1.72: xylan 1,3-beta-xylosidase

Reaction catalysed:
- Hydrolysis of successive xylose residues from the non-reducing termini of (1->3)-beta-D-xylans
Other names: exo-1,3-beta-xylosidase
Class: Hydrolases (EC 3.-.-.-) > Glycosylases (EC 3.2.-.-) > Glycosidases, i.e. enzymes hydrolyzing O- and S-glycosyl compounds (EC 3.2.1.-)

Swiss-Prot proteins (1 in 1 organisms):
- Vibrio sp: xloA (A9ZND1)
